Curated chemical-gene interactions, Comparative Toxicogenomics Database
Organism: Homo sapiens

Effects on cell and tissue processes:
- the compound affects import into cell, in MCF-7 Cells (PMID 38101600)
- the compound affects import into cell, in MDA-MB-231 Cells (PMID 38101600)
- [the compound affects import into cell] which results in decreased uptake of Probenecid analog, in MCF-7 Cells (PMID 38101600)
- [the compound affects import into cell] which results in decreased uptake of Probenecid analog, in MDA-MB-231 Cells (PMID 38101600)

Compound: KMH-233 (MeSH C000619638)
